Pathway figure: Thermogenesis in Hu sheep
Paper: The epigenetic mechanisms of adaption to the hot and humid climate in Hu sheep (Ovis aries). Hangxing Ren, et al. Physiol Rep. 2024 Dec;12(24). PMC11671241, F6
Automatic matches of the figure's words to Homo sapiens gene names (unchecked): COMP, OMG, FGF21, RHEB

Caption: Regulation of thermogenesis in Hu sheep. The Hu sheep's differentially methylated genes (red fonts) between two stages were overrepresented in Thermogenesis pathway (hsa04714) in KEGG database
